MNXR165385: reaction in the MetaNetX namespace

Reaction: [protein]-disulfide + an alcohol + H2O = [protein]-dithiol + a hydroperoxide
Not balanced or not checked.

The same reaction in each source database:
- Rhea 10008: a hydroperoxide + [protein]-dithiol = [protein]-disulfide + an alcohol + H2O
